EC 1.2.1.81: sulfoacetaldehyde dehydrogenase (acylating)

Class: Oxidoreductases (EC 1.-.-.-) > Acting on the aldehyde or oxo group of donors (EC 1.2.-.-) > With NAD(+) or NADP(+) as acceptor (EC 1.2.1.-)
Reaction catalysed:
- sulfoacetaldehyde + NADP(+) + CoA = sulfoacetyl-CoA + NADPH + H(+)
Rhea reactions: sulfoacetaldehyde + NADP(+) + CoA = sulfoacetyl-CoA + NADPH + H(+) (RHEA:29595)
Comments:
- The enzyme is involved in degradation of sulfoacetate.
- In this pathway the reaction is catalyzed in the reverse direction.
- The enzyme is specific for sulfoacetaldehyde and NADP(+).

Swiss-Prot proteins (2 in 2 organisms):
- Bilophila wadsworthia (strain 3_1_6): sauS (E5Y8P9)
- Cupriavidus necator (strain ATCC 17699 / DSM 428 / KCTC 22496 / NCIMB 10442 / H16 / Stanier 337) (Ralstonia eutropha): sauS (Q0K845)
